Protein: Nfe2l2 (nuclear factor, erythroid derived 2, like 2)
Species: Mus musculus
Database: PhosphoSitePlus regulatory sites
Protein type: DNA-binding; Transcription factor
UniProt: Q60795

Modified sites with a known effect (9):
- S40 phosphorylation: SREVFDFsQRQKDYE | function: activity, induced; protein stabilization; molecular association, regulation; ubiquitination; intracellular localization | process: carcinogenesis, induced; transcription, induced | protein binding: KEAP1 (disrupted) | PMID 12947090; 19920073; 33238115; 33532181; 35165418; 38064762
- S335 phosphorylation: MEFNDSDsGISLNTS | function: protein degradation; molecular association, regulation; activity, inhibited | process: carcinogenesis, induced | protein binding: BTRC (induced) | PMID 21245377; 22751928; 22964642; 24892215
- S338 phosphorylation: NDSDSGIsLNTSPSR | function: protein degradation; molecular association, regulation; activity, inhibited | process: carcinogenesis, induced | protein binding: BTRC (induced) | PMID 21245377; 22751928; 22964642; 24892215
- S342 phosphorylation: SGISLNTsPSRASPE | function: protein degradation; molecular association, regulation | protein binding: BTRC (induced) | PMID 21245377
- S347 phosphorylation: NTSPSRAsPEHSVES | function: protein degradation; molecular association, regulation | protein binding: BTRC (induced) | PMID 21245377
- S351 phosphorylation: SRASPEHsVESSIYG | function: protein degradation; molecular association, regulation | protein binding: BTRC (induced) | PMID 21245377
- S355 phosphorylation: PEHSVESsIYGDPPP | function: protein degradation; molecular association, regulation | protein binding: BTRC (induced) | PMID 21245377
- S550 phosphorylation: HLLKRRLsTLYLEVF | domain bZIP_Maf | function: intracellular localization | process: transcription, induced | note: nuclear accumulation | PMID 27161318
- Y568 phosphorylation: RDEDGKPySPSEYSL | function: protein degradation; molecular association, regulation; ubiquitination; intracellular localization | protein binding: Exportin-1 (induced) | note: nuclear export; required for nuclear export of Nrf2 | PMID 16513647; 17403689
